Reaction: PMF [side 1] + a purine nucleoside [side 1] = PMF [side 2] + a purine nucleoside [side 2]
Mass and charge balanced. Transport between compartments.
Compounds:
- PMF (MNXM01; mnx:PMF), H, charge 1, SMILES [H+]
- a purine nucleoside (MNXM1134700; metacycM:Purine-Nucleosides), C5H8O3*2, charge 0, SMILES [*][C@@H]1[C@H](O)[C@@H](CO)O[C@H]1[*]

The same reaction in each source database:
- MetaCyc: a purine nucleoside [outside] + H+ [outside] => a purine nucleoside [inside] + H+ [inside]

Names: purine nucleoside:H+ symport

Source identifiers: MetaCyc TRANS-RXN-495
MetaNetX MNXR200714
